Curated chemical-gene interactions, Comparative Toxicogenomics Database
Organism: Homo sapiens

The compound results in increased expression of protein:
- BECN1, MAP1LC3B, NOX4, SIDT2 (PMID 37451322)
- CCNE1, TP53 (PMID 11774253)

The compound results in decreased expression of protein:
- ATG7, BCL2L1, ELAVL1 (PMID 37451322)

The compound results in decreased expression of mRNA:
- PRC1, UBE2C (PMID 17374387)
- MYC (PMID 11585056)

The compound results in increased expression of mRNA alternative form:
- CASP2 (PMID 14757846)
- RARB (PMID 17608728)

The compound results in decreased phosphorylation of protein:
- MAPK1, MAPK3 (PMID 37451322)

The compound analog binds to protein:
- ALB (PMID 10803926)

The compound binds to protein:
- ALB (PMID 10803926)

The compound results in increased splicing of mRNA:
- CASP2 (PMID 14757846)

The compound results in increased phosphorylation of protein:
- H2AX (PMID 37451322)

The compound results in increased activity of protein:
- MAPK12 (PMID 21878638)

The compound results in increased expression of:
- MIR22 (PMID 37451322)

The compound results in decreased expression of:
- MIR25 (PMID 37451322)

The compound analog results in increased activity of protein:
- TP53 (PMID 12082016)

The compound results in increased glutathionylation of protein:
- TP53 (PMID 17555331)

The compound results in increased expression of mRNA:
- TP53I3 (PMID 17374387)

Interactions in context:
- the compound binds to and results in decreased activity of AR protein (PMID 25752796)
- ATM protein promotes the reaction [the compound results in increased phosphorylation of H2AX protein] (PMID 37451322)
- BAX protein results in increased susceptibility to the compound (PMID 16177561)
- BCL2 protein results in decreased susceptibility to the compound (PMID 10920913)
- [[the compound results in decreased phosphorylation of MAPK1 protein] which results in decreased expression of ELAVL1 mRNA] which results in increased degradation of BCL2L1 mRNA (PMID 37451322)
- [[the compound results in decreased phosphorylation of MAPK3 protein] which results in decreased expression of ELAVL1 mRNA] which results in increased degradation of BCL2L1 mRNA (PMID 37451322)
- ELAVL1 protein inhibits the reaction [the compound results in decreased expression of BCL2L1 mRNA] (PMID 37451322)
- ELAVL1 protein inhibits the reaction [the compound results in increased degradation of BCL2L1 mRNA] (PMID 37451322)
- the compound results in increased degradation of and results in decreased expression of CCNA2 protein (PMID 11774253)
- the compound results in increased degradation of and results in decreased expression of CCNB1 protein (PMID 11774253)
- [EGF protein results in decreased expression of TOP2A protein] which results in decreased susceptibility to the compound (PMID 16969495)
- the compound results in decreased expression of and results in decreased stability of ELAVL1 mRNA (PMID 37451322)
- [the compound results in increased expression of MIR22] which results in decreased expression of ELAVL1 mRNA (PMID 37451322)
- GLX351322 inhibits the reaction [the compound results in decreased expression of ELAVL1 protein] (PMID 37451322)
- the compound binds to and results in decreased activity of ESR1 protein (PMID 25752796)
- the compound binds to and results in decreased activity of KCNH2 protein (PMID 15148258)
- MAP2K1 protein inhibits the reaction [the compound results in decreased phosphorylation of MAPK1 protein] (PMID 37451322)
- MAP2K1 protein inhibits the reaction [the compound results in decreased phosphorylation of MAPK3 protein] (PMID 37451322)
- MAP2K1 protein inhibits the reaction [the compound results in increased expression of MIR22 protein] (PMID 37451322)
- GLX351322 inhibits the reaction [the compound results in decreased phosphorylation of MAPK1 protein] (PMID 37451322)
- MitoTEMPO inhibits the reaction [the compound results in decreased phosphorylation of MAPK1 protein] (PMID 37451322)
- MAPK12 protein affects the susceptibility to the compound (PMID 21878638)
- [MAPK12 protein results in increased phosphorylation of TOP2A protein] which results in increased susceptibility to the compound (PMID 21878638)
- [MAPK12 protein results in increased stability of TOP2A protein] which results in increased susceptibility to the compound (PMID 21878638)
- GLX351322 inhibits the reaction [the compound results in decreased phosphorylation of MAPK3 protein] (PMID 37451322)
- MitoTEMPO inhibits the reaction [the compound results in decreased phosphorylation of MAPK3 protein] (PMID 37451322)
- MDM2 promoter SNP results in decreased susceptibility to the compound (PMID 17575151)
- SIDT2 protein promotes the reaction [the compound results in decreased expression of MIR25 protein] (PMID 37451322)
- NCL protein affects the susceptibility to the compound (PMID 16600179)
- the compound results in increased expression of and results in decreased degradation of NOX4 mRNA (PMID 37451322)
- SIDT2 protein promotes the reaction [the compound results in increased expression of NOX4 mRNA] (PMID 37451322)
- SIDT2 protein promotes the reaction [the compound results in increased expression of NOX4 protein] (PMID 37451322)
- the compound binds to and results in decreased activity of PGR protein (PMID 25752796)
- RAD51 protein affects the susceptibility to the compound (PMID 16600179)
- the compound binds to and results in decreased activity of THRA protein (PMID 25752796)
- TOP2A gene mutant form results in decreased susceptibility to the compound (PMID 11676865, 1651812)
- TOP2A protein modified form affects the susceptibility to the compound (PMID 12569090)
- TOP2A protein mutant form results in decreased susceptibility to the compound (PMID 10727526, 11470519)
- TOP2B protein mutant form results in decreased susceptibility to the compound (PMID 15322234, 16239602, 16549872)
- the compound results in increased stability of and results in increased activity of TP53 protein (PMID 16177561)
- WRN gene mutant form results in increased susceptibility to the compound (PMID 10725663)

Effects on cell and tissue processes:
- the compound results in increased apoptotic process, in HL-60 Cells (PMID 8383887)
- the compound inhibits the reaction [Etoposide results in increased cell death], in Lung, Cell Line, Tumor (PMID 2159380)
- the compound results in increased cell death, in Breast, Cell Line, Tumor (PMID 2825970)
- Estrogens promotes the reaction [the compound results in increased cell death], in Breast, Cell Line, Tumor (PMID 2825970)
- Aclarubicin inhibits the reaction [the compound results in increased DNA catabolic process], in Blood Cells, Cell Line (PMID 2159380)
- the compound results in increased DNA catabolic process, in HL-60 Cells (PMID 8383887)
- the compound results in increased DNA catabolic process, in Blood Cells, Cell Line (PMID 2159380)
- [the compound results in increased positive regulation of reactive oxygen species biosynthetic process] which results in increased negative regulation of ERK1 and ERK2 cascade, in K562 Cells (PMID 37451322)
- MAP2K1 protein inhibits the reaction [the compound results in increased negative regulation of mitochondrial membrane potential], in K562 Cells (PMID 37451322)
- Aclarubicin inhibits the reaction [the compound results in increased nucleic acid phosphodiester bond hydrolysis], in HT29 Cells (PMID 11062742)
- Aclarubicin inhibits the reaction [the compound results in increased nucleic acid phosphodiester bond hydrolysis], in HL-60 Cells (PMID 11062742)
- the compound results in increased nucleic acid phosphodiester bond hydrolysis, in Breast, Cell Line, Tumor (PMID 2825970)
- the compound results in increased nucleic acid phosphodiester bond hydrolysis, in HT29 Cells (PMID 11062742)
- the compound results in increased nucleic acid phosphodiester bond hydrolysis, in HL-60 Cells (PMID 11062742)
- Estrogens promotes the reaction [the compound results in increased nucleic acid phosphodiester bond hydrolysis], in Breast, Cell Line, Tumor (PMID 2825970)
- Acetylcysteine inhibits the reaction [the compound results in increased positive regulation of apoptotic process], in K562 Cells (PMID 37451322)
- the compound results in increased positive regulation of apoptotic process, in K562 Cells (PMID 37451322)
- BCL2L1 protein inhibits the reaction [the compound results in increased positive regulation of apoptotic process], in K562 Cells (PMID 37451322)
- GLX351322 inhibits the reaction [the compound results in increased positive regulation of apoptotic process], in K562 Cells (PMID 37451322)
- MAP2K1 protein inhibits the reaction [the compound results in increased positive regulation of apoptotic process], in K562 Cells (PMID 37451322)
- MitoTEMPO inhibits the reaction [the compound results in increased positive regulation of apoptotic process], in K562 Cells (PMID 37451322)
- the compound results in increased positive regulation of autophagy, in K562 Cells (PMID 37451322)
- [the compound results in increased positive regulation of autophagy] affects the reaction [SIDT2 protein results in decreased expression of MIR25], in K562 Cells (PMID 37451322)
- the compound results in increased positive regulation of mitochondrial depolarization, in K562 Cells (PMID 37451322)
- BCL2L1 protein inhibits the reaction [the compound results in increased positive regulation of mitochondrial depolarization], in K562 Cells (PMID 37451322)
- GLX351322 inhibits the reaction [the compound results in increased positive regulation of mitochondrial depolarization], in K562 Cells (PMID 37451322)
- MitoTEMPO inhibits the reaction [the compound results in increased positive regulation of mitochondrial depolarization], in K562 Cells (PMID 37451322)
- Acetylcysteine inhibits the reaction [the compound results in increased positive regulation of reactive oxygen species biosynthetic process], in K562 Cells (PMID 37451322)
- GLX351322 inhibits the reaction [the compound results in increased positive regulation of reactive oxygen species biosynthetic process], in K562 Cells (PMID 37451322)
- MitoTEMPO inhibits the reaction [the compound results in increased positive regulation of reactive oxygen species biosynthetic process], in K562 Cells (PMID 37451322)

Compound: Amsacrine (MeSH D000677)
